BMY 7378
Homo sapiens, Comparative Toxicogenomics Database, MeSH C053428

BMY 7378 binds to protein:
- ADRA1B (PMID 16195468)
- ADRA1D (PMID 15493479)

Interactions in context:
- BMY 7378 binds to [ADRA1A protein binds to ADRA1D protein] (PMID 16195468)
- BMY 7378 binds to [ADRA1B protein binds to ADRA1D protein] (PMID 16195468)
- BMY 7378 binds to and results in increased activity of HTR1A protein (PMID 15482641)
